Organism: Homo sapiens
Source: TRRUST v2
Content: regulatory links found by sentence-based text mining and checked by hand

Repressed targets (1):
- UTRN (utrophin): PMID 21672318

Transcription factor: EN1 (engrailed homeobox 1)
